Left side:
- squalene: CHEBI:15440; formula C30H50, charge 0; SMILES CC(C)=CCC/C(C)=C/CC/C(C)=C/CC/C=C(\C)CC/C=C(\C)CCC=C(C)C
- S-adenosyl-L-methionine [S-adenosyl-L-methionine zwitterion]: CHEBI:59789; formula C15H23N6O5S, charge 1; SMILES C[S+](CC[C@H]([NH3+])C(=O)[O-])C[C@H]1O[C@@H](n2cnc3c(N)ncnc32)[C@H](O)[C@@H]1O
Right side:
- 3-methyl-1,2-didehydro-2,3-dihydrosqualene: CHEBI:70860; formula C31H52, charge 0; SMILES C=C(C)C(C)CC/C(C)=C/CC/C(C)=C/CC/C=C(\C)CC/C=C(\C)CCC=C(C)C
- S-adenosyl-L-homocysteine [S-adenosyl-L-homocysteine zwitterion]: CHEBI:57856; formula C14H20N6O5S, charge 0; SMILES Nc1ncnc2c1ncn2[C@@H]1O[C@H](CSCC[C@H]([NH3+])C(=O)[O-])[C@@H](O)[C@H]1O
- H(+) [hydron]: CHEBI:15378; formula H, charge 1; SMILES [H+]
Reaction SMILES (left to right): CC(C)=CCC/C(C)=C/CC/C(C)=C/CC/C=C(\C)CC/C=C(\C)CCC=C(C)C.C[S+](CC[C@H]([NH3+])C(=O)[O-])C[C@H]1O[C@@H](N2C=NC3=C2N=CN=C3N)[C@H](O)[C@@H]1O>>C=C(C)C(C)CC/C(C)=C/CC/C(C)=C/CC/C=C(\C)CC/C=C(\C)CCC=C(C)C.NC1=NC=NC2=C1N=CN2[C@@H]1O[C@H](CSCC[C@H]([NH3+])C(=O)[O-])[C@@H](O)[C@H]1O.[H+]
Status: approved, chemically balanced.

Literature: PMID:22241476

These participants make up RHEA:34647: squalene + S-adenosyl-L-methionine = 3-methyl-1,2-didehydro-2,3-dihydrosqualene + S-adenosyl-L-homocysteine + H(+)
Cross-references: MetaCyc RXN-13284; KEGG R10167
Comment: RHEA:34647 part of RHEA:34643
